An enzyme class
Reactions measured:
- NAD+ + Coenzyme A + alpha-Ketovaline <-> NADH + H+ + CO2 + 2-Methylpropanoyl-CoA
- NAD+ + Coenzyme A + 4-Methyl-2-oxopentanoate <-> NADH + H+ + CO2 + 3-Methylbutanoyl-CoA
- NAD+ + Coenzyme A + 3-Methyl-2-oxopentanoate <-> NADH + H+ + CO2 + 2-Methylbutanoyl-CoA

EC 1.2.1.25, 2-oxoisovalerate dehydrogenase (acylating) (SABIO-RK enzyme)
Other names: 3-methyl-2-oxobutanoate:NAD+ 2-oxidoreductase (CoA-methyl-propanoylating); 2-oxoisovalerate dehydrogenase; alpha-ketoisovalerate dehydrogenase
Class: Oxidoreductases > Acting on the aldehyde or oxo group of donors > With NAD(+) or NADP(+) as acceptor